CREBBP-SMAD3-SMAD4 pentameric complex

Organism: Homo sapiens

Subunits
CREB-binding protein (CREBBP, UniProt Q92793), EC 2.3.1.48. Acetylates histones, giving a specific tag for transcriptional activation. Also acetylates non-histone proteins, like NCOA3 and FOXO1. Binds specifically to phosphorylated CREB and enhances its transcriptional activity toward cAMP-responsive genes. Acts as a coactivator of ALX1 in the presence of EP300.
Mothers against decapentaplegic homolog 3 (SMAD3, UniProt P84022). Receptor-regulated SMAD (R-SMAD) that is an intracellular signal transducer and transcriptional modulator activated by TGF-beta (transforming growth factor) and activin type 1 receptor kinases. Binds the TRE element in the promoter region of many genes that are regulated by TGF-beta and, on formation of the SMAD3/SMAD4 complex, activates transcription. Also can form a SMAD3/SMAD4/JUN/FOS complex at the AP-1/SMAD site to regulate TGF-beta-mediated transcription. Has an inhibitory effect on wound healing probably by modulating both growth and migration of primary keratinocytes and by altering the TGF-mediated chemotaxis of monocytes. This effect on wound healing appears to be hormone-sensitive. Regulator of chondrogenesis and osteogenesis and inhibits early healing of bone fractures. Positively regulates PDPK1 kinase activity by stimulating its dissociation from the 14-3-3 protein YWHAQ which acts as a negative regulator.
Mothers against decapentaplegic homolog 4 (SMAD4, UniProt Q13485). In muscle physiology, plays a central role in the balance between atrophy and hypertrophy. When recruited by MSTN, promotes atrophy response via phosphorylated SMAD2/4. MSTN decrease causes SMAD4 release and subsequent recruitment by the BMP pathway to promote hypertrophy via phosphorylated SMAD1/5/8. Acts synergistically with SMAD1 and YY1 in bone morphogenetic protein (BMP)-mediated cardiac-specific gene expression. Binds to SMAD binding elements (SBEs) (5'-GTCT/AGAC-3') within BMP response element (BMPRE) of cardiac activating regions (By similarity). Common SMAD (co-SMAD) is the coactivator and mediator of signal transduction by TGF-beta (transforming growth factor). Component of the heterotrimeric SMAD2/SMAD3-SMAD4 complex that forms in the nucleus and is required for the TGF-mediated signaling. Promotes binding of the SMAD2/SMAD4/FAST-1 complex to DNA and provides an activation function required for SMAD1 or SMAD2 to stimulate transcription. Component of the multimeric SMAD3/SMAD4/JUN/FOS complex which forms at the AP1 promoter site; required for synergistic transcriptional activity in response to TGF-beta. May act as a tumor suppressor. Positively regulates PDPK1 kinase activity by stimulating its dissociation from the 14-3-3 protein YWHAQ which acts as a negative regulator.